Pathway figure: Targeting aberrant HH-GLI pathway
Paper: Cooperative integration between HEDGEHOG-GLI signalling and other oncogenic pathways: implications for cancer therapy. Silvia Pandolfi, et al. Expert Rev Mol Med. 2015;17:e5. PMC4836208, F3
Text mining of the figure suggests these Homo sapiens genes: SMO, SUFU, GLI2

Caption: Targeting aberrant HH-GLI pathway. HH-GLI antagonists, classified according to what level of the pathway they inhibit: SMO translocation and activation (blue); HH/PTCH interaction (orange); GLI nuclear translocation and transcriptional activity (red). Abbreviations: aPKC-i, atypical protein kinase C-inhibitor; ATO, arsenic trioxide; BET-i, BET bromodomain inhibitor; HDAC-i, histone deacetylase-inhibitors; HH, hedgehog; HPI-1/4, hedgehog pathway inhibitors 1–4; mTOR-i, mammalian target of rapamycin inhibitors; PTCH, Patched; SMO, Smoothened; SUFU, Suppressor of Fused; WIP1-i, wild-type p53-induced phosphatase 1-inhibitors. See the main text for details.
